(2E)-but-2-enoyl-AMP + holo-[ACP] = (2E)-butenoyl-[ACP] + AMP + H(+)
Rhea reaction RHEA:74907

Left side:
- (2E)-but-2-enoyl-AMP [(2E)-but-2-enoyl-AMP(1−)]: CHEBI:194098; formula C14H17N5O8P, charge -1; SMILES C/C=C/C(=O)OP(=O)([O-])OC[C@H]1O[C@@H](n2cnc3c(N)ncnc32)[C@H](O)[C@@H]1O
- holo-[ACP]: GENERIC:9685; reactive part O-(pantetheine-4'-phosphoryl)-L-serine residue (CHEBI:64479)
Right side:
- (2E)-butenoyl-[ACP]: GENERIC:9627; reactive part O-(S-2E-butenoylpantetheine-4'-phosphoryl)-L-serine residue (CHEBI:78453)
- AMP [adenosine 5'-monophosphate(2−)]: CHEBI:456215; formula C10H12N5O7P, charge -2; SMILES Nc1ncnc2c1ncn2[C@@H]1O[C@H](COP(=O)([O-])[O-])[C@@H](O)[C@H]1O
- H(+) [hydron]: CHEBI:15378; formula H, charge 1; SMILES [H+]
Reaction SMILES (left to right): C/C=C/C(=O)OP(=O)([O-])OC[C@H]1O[C@@H](N2C=NC3=C2N=CN=C3N)[C@H](O)[C@@H]1O.*N[C@@H](COP(=O)([O-])OCC(C)(C)[C@@H](O)C(=O)NCCC(=O)NCCS)C(*)=O>>*N[C@@H](COP(=O)([O-])OCC(C)(C)[C@@H](O)C(=O)NCCC(=O)NCCSC(=O)/C=C/C)C(*)=O.NC1=NC=NC2=C1N=CN2[C@@H]1O[C@H](COP(=O)([O-])[O-])[C@@H](O)[C@H]1O.[H+]
Status: approved, chemically balanced.
Cross-references: MetaCyc RXN-22668
Comment: RHEA:74907 part of RHEA:74899
Specific form of: a (2E)-2-fatty-enoyl-AMP + holo-[ACP] = a (2E)-enoyl-[ACP] + AMP + H(+) (RHEA:74919)

Enzymes curated in Swiss-Prot (1 proteins, 1 organisms):
- Streptomyces coeruleorubidus: scoC, Fatty acid--[acyl-carrier-protein] ligase ScoC (P0DX14; physiological direction left-to-right; curator inference; PMID:28634299)

Literature: PMID:28634299
